TRPM7
Organism: Homo sapiens
Modification: phosphorylation
Protein name: Transient receptor potential cation channel subfamily M member 7

Substrates and sites (the sources may list a subunit or partner of the modifying enzyme):
ANXA1: Ser5 [HPRD, KEA, PhosphoSite, REACH, RLIMS-P, SIGNOR, Sparser, phosphoELM; PMID 15485879, 20068231, 20180991, 20932259, 21280599, 24103589, 24465463, 26218331, 33523920, 34158860]
EEF2K: Ser78 [HPRD, PhosphoSite, REACH, SIGNOR, dbPTM, phosphoELM; PMID 21112387]
MYH9: Thr1800 [KEA, PhosphoSite, phosphoELM; PMID 18394644, 18675813]; Ser1803 [KEA, PhosphoSite, phosphoELM; PMID 18394644]; Ser1808 [KEA, PhosphoSite, phosphoELM; PMID 18394644]
PLCG2: Thr1045 [PhosphoSite, REACH, SIGNOR; PMID 22759789]; Ser1164 [PhosphoSite, REACH, SIGNOR, Sparser; PMID 22759789]
TMOD1: Ser2 [PhosphoSite, REACH; PMID 28226242]; Thr54 [PhosphoSite, REACH; PMID 28226242]
TRPM7: Thr1163 [KEA, PhosphoSite; PMID 18365021]; Ser1191 [KEA, PhosphoSite; PMID 18365021]; Ser1193 [KEA, PhosphoSite; PMID 18365021]; Ser1255 [KEA, PhosphoSite, RLIMS-P; PMID 18365021, 28220887]; Ser1258 [KEA, PhosphoSite; PMID 18365021]; Thr1265 [KEA, PhosphoSite; PMID 18365021]; Ser1271 [KEA, PhosphoSite; PMID 18365021]; Ser1287 [KEA, PhosphoSite; PMID 18365021]; Ser1358 [KEA, PhosphoSite; PMID 18365021]; Ser1387 [KEA, PhosphoSite; PMID 18365021]; Ser1390 [KEA, PhosphoSite; PMID 18365021]; Ser1404 [HPRD, KEA, PhosphoSite; PMID 18365021]; Thr1405 [KEA, PhosphoSite; PMID 18365021]; Ser1407 [KEA, PhosphoSite; PMID 18365021]; Thr1435 [KEA, PhosphoSite; PMID 18365021]; Ser1446 [KEA, PhosphoSite; PMID 18365021]; Thr1455 [KEA, PhosphoSite; PMID 18365021]; Ser1456 [KEA, PhosphoSite; PMID 18365021]; Ser1463 [KEA, PhosphoSite; PMID 18365021]; Ser1468 [KEA, PhosphoSite; PMID 18365021]; Thr1471 [KEA, PhosphoSite; PMID 18365021]; Ser1476 [KEA, PhosphoSite; PMID 18365021]; Ser1477 [HPRD, KEA, PhosphoSite, phosphoELM; PMID 18365021]; Thr1482 [KEA, PhosphoSite, RLIMS-P; PMID 18365021, 25079291]; Ser1493 [KEA, PhosphoSite; PMID 18365021]; Thr1505 [KEA, PhosphoSite; PMID 18365021]; Thr1508 [KEA, PhosphoSite; PMID 18365021]; Ser1513 [HPRD, PhosphoSite, RLIMS-P; PMID 18365021]; Ser1527 [KEA, PhosphoSite; PMID 18365021]; Ser1533 [KEA, PhosphoSite; PMID 18365021]; Thr1537 [KEA, PhosphoSite; PMID 18365021]; Thr1542 [KEA, PhosphoSite; PMID 18365021]; Ser1543 [KEA, PhosphoSite; PMID 18365021]; Thr1551 [KEA, PhosphoSite; PMID 18365021]; Ser1567 [KEA, PhosphoSite, RLIMS-P; PMID 15781465, 18365021, 25079291, 28220887]; Ser1569 [HPRD, PhosphoSite, RLIMS-P; PMID 18365021]; Thr1583 [KEA, PhosphoSite; PMID 18365021]; Ser1598 [KEA, PhosphoSite; PMID 18365021]; Ser1615 [KEA, PhosphoSite; PMID 18365021]; Ser1660 [KEA, PhosphoSite; PMID 18365021]; Thr1685 [KEA, PhosphoSite; PMID 18365021]; Ser1695 [KEA, PhosphoSite; PMID 18365021]; Ser1779 [KEA, PhosphoSite; PMID 18365021]; Thr1830 [KEA, PhosphoSite; PMID 18365021]; Ser1851 [KEA, PhosphoSite; PMID 18365021]; Ser1860 [KEA, PhosphoSite; PMID 18365021]